Pentose phosphate pathway in Anaeromyxobacter dehalogenans (strain ATCC BAA-258 / DSM 21875 / 2CP-1)

Class: Carbohydrate degradation

Sub-pathway: D-glyceraldehyde 3-phosphate and beta-D-fructose 6-phosphate from D-ribose 5-phosphate and D-xylulose 5-phosphate (non-oxidative stage)
Step 2 of 3: Transaldolase, gene tal (A2cp1_4211), UniProt B8JAM9, EC 2.2.1.2
  D-sedoheptulose 7-phosphate + D-glyceraldehyde 3-phosphate = D-erythrose 4-phosphate + beta-D-fructose 6-phosphate [RHEA:17053]
  Location: Cytoplasm
  Evidence for the pathway: by sequence model
